(R)-(homo)2citrate (cpd15831) in ModelSEED biochemistry

formula C8H9O7, charge -3, mass 217.0; SMILES O=C([O-])CCCC(O)(CC(=O)[O-])C(=O)[O-]; InChIKey LOUWLTSPEXZLSA-MRVPVSSYSA-K

Synonyms: (2R)-2-hydroxy-1,2,5-pentanetricarboxylate; (R)-(Homo)2-citrate; (R)-2-Hydroxy-1,2,5-pentanetricarboxylate; (R)-2-Hydroxy-1,2,5-pentanetricarboxylic acid; (R)-2-hydroxy-1,2,5-pentanetricarboxylate; (R)-2-hydroxy-1,2,5-pentanetricarboxylic acid; (R)-dihomocitrate; (R)-dihomocitrate(3-)

KEGG C16583; MetaCyc CPD-152; ChEBI 72697; BiGG Rh2cit

Formed in:
- H2O + Acetyl-CoA + 2-oxohexanedioic acid <=> CoA + H+ + (R)-(homo)2citrate (rxn10433)
- H2O + Acetyl-CoA + 2-Oxoadipate => CoA + H+ + (R)-(homo)2citrate (rxn11858, EC 4.1.3.-)
Consumed in:
- (R)-(homo)2citrate <=> H2O + cis-(homo)2aconitate (rxn10595, EC 4.2.1.114)
- (R)-(homo)2citrate <=> (-)threo-iso(homo)2citrate (rxn40204)